beta-D-Glucosyl crocetin (cpd21108) in ModelSEED biochemistry

formula C26H33O9, charge -1, mass 490.0; SMILES CC(/C=C/C=C(\C)C(=O)[O-])=C\C=C\C=C(C)\C=C\C=C(/C)C(=O)O[C@@H]1O[C@H](CO)[C@@H](O)[C@H](O)[C@H]1O; InChIKey ZVGODNZUEWDIPM-YXRLTKITSA-M

Synonyms: 1-O-[(2E,4E,6E,8E,10E,12E,14E)-15-carboxylato-2,6,11-trimethylhexadeca-2,4,6,8,10,12,14-heptaenoyl]-beta-D-glucopyranose; crocetin monoglucosyl ester

KEGG C19867; MetaCyc CPD-8663; ChEBI 62766

Formed in:
- UDP-glucose + Crocetin <=> UDP + beta-D-Glucosyl crocetin (rxn16601, EC 2.4.1.271)
- Crocetin + UDP-GLUCOSE <=> UDP + beta-D-Glucosyl crocetin (rxn24945, EC 2.4.1.271)
Consumed in:
- UDP-glucose + beta-D-Glucosyl crocetin <=> UDP + Bis(beta-D-glucosyl) crocetin (rxn16602, EC 2.4.1.271)
- beta-D-Glucosyl crocetin + UDP-GLUCOSE <=> UDP + H+ + beta-D-Gentiobiosyl crocetin (rxn24946, EC 2.4.1.-)
- beta-D-Glucosyl crocetin + UDP-GLUCOSE <=> UDP + Bis(beta-D-glucosyl) crocetin (rxn24948, EC 2.4.1.271)
- UDP-glucose + beta-D-Glucosyl crocetin <=> UDP + H+ + beta-D-Gentiobiosyl crocetin (rxn37357, EC 2.4.1.-)